# benzpyrene,NADPH:oxygen oxidoreductase (RH-hydroxylating or -epoxidizing)
KEGG reaction R07080

Equation
Benzo[a]pyrene + NADPH + Oxygen + H+ <=> Benzo[a]pyrene-7,8-oxide + NADP+ + H2O

Compounds
- H2O (C00001, H2O)
- NADPH (C00005, C21H30N7O17P3)
- NADP+ (C00006, C21H29N7O17P3)
- Oxygen (C00007, O2)
- H+ (C00080, H)
- Benzo[a]pyrene (C07535, C20H12)
- Benzo[a]pyrene-7,8-oxide (C14850, C20H12O)

Substrate-product pairs
- NADPH / NADP+ (RC00001)
- Benzo[a]pyrene / Benzo[a]pyrene-7,8-oxide (RC01445)

Pathways
- Metabolism of xenobiotics by cytochrome P450 (map00980)

Enzymes
- unspecific monooxygenase (EC 1.14.14.1)
- (EC 1.14.14.-)

Orthologs
- cytochrome P450 family 1 subfamily A1 (CYP1A1, K07408): human CYP1A1
- cytochrome P450 family 1 subfamily B1 (CYP1B1, K07410): human CYP1B1
- cytochrome P450 family 3 subfamily A4 (CYP3A4, K17689): human CYP3A4
- cytochrome P450 family 2 subfamily C9 (CYP2C9, K17719): human CYP2C9

Comment
- CYP1A1, CYP1B1, CYP2C9, CYP3A4
